SynGO synapse annotation of Gper1
GO-CAM causal activity model. Organism: Mus musculus.
Rationale: Fig.4: "Effects of G1 on hippocampal synaptic plasticity" - "Although DHPG-LTD in SC-CA1 synapses was not affected in G1-treated slices (Fig. 4C), it was altered in MF-CA3 synapses after G1 treatment (Fig. 4D). The maintainace of LTD was prolonged after G1 treatment. In addition, MF-CA3 and SC-CA1 synapse inputs-outputs were not altered after G1 treatment (Fig. 4E and F). These data suggest that G1 facilitated DHPG-LTD in the CA3, which likely explains the memory enhancement by G1.". Experimental description: - "Male and female C57BL/6 mice (12 months and 2 months) " - "Mouse GPR30 cDNA (full-length coding region) was generated by ..."
Gene products: Gper1

Annotated activities:
1. activity of Gper1 [PMID 29421611]
   part of: modulation of chemical synaptic transmission (occurs in hippocampal mossy fiber to CA3 synapse) [PMID 29421611]